Relations of Homo sapiens ACVR2B-AS1 in Comparative Toxicogenomics Database, through Pathway Commons

ACVR2B-AS1 is affected by benzo[a]pyrene [PMID 32234424]; gold molecular entity [PMID 34973136]; pentanal [PMID 26079696]; sodium arsenite [PMID 34032870]; valproic acid [PMID 29154799].